SIRPB1 (signal-regulatory protein beta 1)
Signalling relations curated in SPIKE. Organism: Homo sapiens.

- Interacts with: TYROBP (IP) [PMID 10940905]